Organism: Finegoldia magna (strain ATCC 29328 / DSM 20472 / WAL 2508) (Peptostreptococcus magnus)

Sub-pathway: L-seryl-tRNA(Sec) from L-serine and tRNA(Sec)
Step 1 of 1: Serine--tRNA ligase, gene serS (FMG_0101), UniProt B0RZY8, EC 6.1.1.11
  tRNA(Ser) + L-serine + ATP = L-seryl-tRNA(Ser) + AMP + diphosphate + H(+) [RHEA:12292]
  tRNA(Sec) + L-serine + ATP = L-seryl-tRNA(Sec) + AMP + diphosphate + H(+) [RHEA:42580]
  Location: Cytoplasm
  Evidence for the pathway: by sequence model

Pathway: selenocysteinyl-tRNA(Sec) biosynthesis (aminoacyl-trna biosynthesis) in Finegoldia magna (strain ATCC 29328 / DSM 20472 / WAL 2508) (Peptostreptococcus magnus).
